pdgf
Organism: Homo sapiens
Source: Almen2009, functional category of intercellular communication
Parent category: receptor

Members (4):
1. CSF1R, KIT, PDGFRA, PDGFRB